Chemokine signaling pathway (part 1 of 2)
Mus musculus pathway, WikiPathways WP2292
Classified as: chemokine mediated signaling pathway

Inflammatory immune response requires the recruitment of leukocytes to the site of inflammation upon foreign insult. Chemokines are small chemoattractant peptides that provide directional cues for the cell trafficking and thus are vital for protective host response. In addition, chemokines regulate plethora of biological processes of hematopoietic cells to lead cellular activation, differentiation and survival.
The chemokine signal is transduced by chemokine receptors (G-protein coupled receptors) expressed on the immune cells. After receptor activation, the alpha- and beta-gamma-subunits of G protein dissociate to activate diverse downstream pathways resulting in cellular polarization and actin reorganization. Various members of small GTPases are involved in this process. Induction of nitric oxide and production of reactive oxygen species are as well regulated by chemokine signal via calcium mobilization and diacylglycerol production.
Source: KEGG

How the pathway is wired (the order is not curated; it follows the arrows of the diagram):
1. mmu:100039053 mmu:100039863 mmu:100504977 mmu:14825 mmu:15945 mmu:16963 mmu:17329 mmu:18829 mmu:20290 mmu:20292 mmu:20293 mmu:20295 mmu:20296 mmu:20297 mmu:20299 mmu:20300 mmu:20301 mmu:20302 mmu:20303 mmu:20304 mmu:20305 mmu:20306 mmu:20307 mmu:20308 mmu:20309 mmu:20310 mmu:20311 mmu:20312 mmu:20315 mmu:24047 mmu:541307 mmu:55985 mmu:56066 mmu:56221 mmu:56744 mmu:56838 mmu:57266 mmu:57349 mmu:65956 mmu:66102 (Cxcl16, Gm13306 (Ccl27al), Ccl22, Ccl17, Ppbp, Ccl4, Ccl7, Cxcl11, Ccl9, Cx3cl1, Pf4, Cxcl5, Ccl1, Ccl11, Cxcl9, Cxcl14, Ccl8, Ccl12, Ccl21c (Ccl21d), Xcl1, Cxcl12, Cxcl1, Cxcl10, Ccl24, Ccl3, Ccl6, Ccl28, Ccl2, Cxcl15, Ccl19, Ccl25, Gm2023 (Ccl19), Ccl27a, c-C motif chemokine 12-like (Ccl12), Cxcl13, Ccl26, Ccl5, Ccl21a, Cxcl2, Ccl20) -> mmu:12145 mmu:12458 mmu:12765 mmu:12766 mmu:12767 mmu:12768 mmu:12769 mmu:12770 mmu:12771 mmu:12772 mmu:12773 mmu:12774 mmu:12775 mmu:12776 mmu:12777 mmu:13051 mmu:227288 mmu:23832 mmu:80901 (Cx3cr1, Ccr8, Ccr1l1, Ccr3, Xcr1, Ccr10, Ccr7, Ccr1, Cxcr6, Ccr4, Cxcr4, Cxcr3, Ccr5, Ccr2, Ccr6, Ccr9, Cxcr1, Cxcr5, Cxcr2) (dashed line; PPrel;2;1; activation; -->)
2. mmu:12145 mmu:12458 mmu:12765 mmu:12766 mmu:12767 mmu:12768 mmu:12769 mmu:12770 mmu:12771 mmu:12772 mmu:12773 mmu:12774 mmu:12775 mmu:12776 mmu:12777 mmu:13051 mmu:227288 mmu:23832 mmu:80901 (Cx3cr1, Ccr8, Ccr1l1, Ccr3, Xcr1, Ccr10, Ccr7, Ccr1, Cxcr6, Ccr4, Cxcr4, Cxcr3, Ccr5, Ccr2, Ccr6, Ccr9, Cxcr1, Cxcr5, Cxcr2) -> mmu:16452 mmu:16453 (Jak2, Jak3) (dashed line; PPrel;1;3; activation; -->)
3. mmu:12145 mmu:12458 mmu:12765 mmu:12766 mmu:12767 mmu:12768 mmu:12769 mmu:12770 mmu:12771 mmu:12772 mmu:12773 mmu:12774 mmu:12775 mmu:12776 mmu:12777 mmu:13051 mmu:227288 mmu:23832 mmu:80901 (Cx3cr1, Ccr8, Ccr1l1, Ccr3, Xcr1, Ccr10, Ccr7, Ccr1, Cxcr6, Ccr4, Cxcr4, Cxcr3, Ccr5, Ccr2, Ccr6, Ccr9, Cxcr1, Cxcr5, Cxcr2) -> mmu:14677 mmu:14678 mmu:14679 (Gnai2, Gnai3, Gnai1) (dashed line; PPrel;1;17; activation; -->)
4. mmu:16452 mmu:16453 (Jak2, Jak3) -> mmu:20846 mmu:20847 mmu:20848 mmu:20851 (Stat1, Stat2, Stat5b, Stat3) (dashed line; PPrel;3;43; activation; -->)
5. mmu:20846 mmu:20847 mmu:20848 mmu:20851 (Stat1, Stat2, Stat5b, Stat3) drives transcription or translation of Cytokine production Cellular growth and differentiation Cell survival Migration Apoptosis
6. mmu:14677 mmu:14678 mmu:14679 (Gnai2, Gnai3, Gnai1) -| mmu:104110 mmu:104111 mmu:11512 mmu:11513 mmu:11514 mmu:11515 mmu:210044 mmu:224129 mmu:432530 (Adcy2, Adcy5, Adcy7, Adcy3, Adcy4, Adcy8, Adcy9, Adcy1, Adcy6) (PPrel;17;30; inhibition; --|)
7. mmu:14677 mmu:14678 mmu:14679 (Gnai2, Gnai3, Gnai1) -> mmu:12988 mmu:14191 mmu:15162 mmu:17096 mmu:666513 (Gm11787, Csk, Lyn, Fgr, Hck) (dashed line; PPrel;17;7; activation; -->)
8. mmu:14677 mmu:14678 mmu:14679 (Gnai2, Gnai3, Gnai1) is linked to mmu:100042311 mmu:100043318 mmu:100043507 mmu:100503710 mmu:14688 mmu:14693 mmu:14695 mmu:14696 mmu:14697 mmu:14699 mmu:14700 mmu:14701 mmu:14702 mmu:14704 mmu:14706 mmu:14707 mmu:14708 mmu:14709 mmu:14710 mmu:436049 mmu:64337 mmu:66066 (Gngt2, Gng4, Gng10, Gm5741 (Gng14), Gnb5, Gng5, Gnb3, Gng11, Gng2, Gng7, Gnb1, Gm4356 (Gng5c), Gng12, guanine nucleotide-binding protein G(I)/G(S)/G(O) subunit gamma-12-like (Gng14), Gng8, Gm15776 (Gng5-ps), Gngt1, Gnb4, Gm3785, Gng13, Gnb2, Gng3) (PPrel;17;18; dissociation; -+-)
9. mmu:104110 mmu:104111 mmu:11512 mmu:11513 mmu:11514 mmu:11515 mmu:210044 mmu:224129 mmu:432530 (Adcy2, Adcy5, Adcy7, Adcy3, Adcy4, Adcy8, Adcy9, Adcy1, Adcy6) -> mmu:18747 mmu:18749 mmu:19108 (Prkaca, Prkacb, Prkx) (PPrel;30;40; compound; 39)
10. mmu:12988 mmu:14191 mmu:15162 mmu:17096 mmu:666513 (Gm11787, Csk, Lyn, Fgr, Hck) -> mmu:20416 mmu:20418 mmu:216148 mmu:271849 (Shc1, Shc3, Shc2, Shc4) (dashed line; PPrel;7;16; activation; -->)
11. mmu:12988 mmu:14191 mmu:15162 mmu:17096 mmu:666513 (Gm11787, Csk, Lyn, Fgr, Hck) -> mmu:18706 mmu:18707 mmu:18708 mmu:18709 mmu:18710 mmu:30955 mmu:320207 mmu:74769 (Pik3r1, Pik3r2, Pik3r3, Pik3cb, Pik3cd, Pik3r5, Pik3ca, Pik3cg) (dashed line; PPrel;7;10; activation; -->)
12. mmu:12988 mmu:14191 mmu:15162 mmu:17096 mmu:666513 (Gm11787, Csk, Lyn, Fgr, Hck) -> Itk (dashed line; PPrel;7;28; activation; -->)
13. mmu:12988 mmu:14191 mmu:15162 mmu:17096 mmu:666513 (Gm11787, Csk, Lyn, Fgr, Hck) -> Ptk2b (dashed line; PPrel;7;41; activation; -->)
14. mmu:12988 mmu:14191 mmu:15162 mmu:17096 mmu:666513 (Gm11787, Csk, Lyn, Fgr, Hck) -> Ptk2 (dashed line; PPrel;7;6; activation; -->)
15. mmu:20416 mmu:20418 mmu:216148 mmu:271849 (Shc1, Shc3, Shc2, Shc4) is linked to Grb2 (PPrel;16;19; binding/association; ---)
16. Grb2 is linked to mmu:20662 mmu:20663 (Sos1, Sos2) (PPrel;19;58; binding/association; ---)
17. mmu:20662 mmu:20663 (Sos1, Sos2) -> mmu:15461 mmu:16653 mmu:18176 (Kras, Hras1, Nras) (dashed line; PPrel;58;46; activation; -->)
18. mmu:15461 mmu:16653 mmu:18176 (Kras, Hras1, Nras) -> mmu:109880 mmu:110157 (Raf1, Braf) (dashed line; PPrel;46;48; activation; -->)
19. mmu:109880 mmu:110157 (Raf1, Braf) -> Map2k1 (dashed line; PPrel;48;47; activation; -->)
20. Map2k1 -> mmu:26413 mmu:26417 (Mapk1, Mapk3) (dashed line; PPrel;47;44; activation; -->)
21. mmu:26413 mmu:26417 (Mapk1, Mapk3) drives transcription or translation of Cytokine production Cellular growth and differentiation Cell survival Migration Apoptosis
22. mmu:18706 mmu:18707 mmu:18708 mmu:18709 mmu:18710 mmu:30955 mmu:320207 mmu:74769 (Pik3r1, Pik3r2, Pik3r3, Pik3cb, Pik3cd, Pik3r5, Pik3ca, Pik3cg) -> mmu:15461 mmu:16653 mmu:18176 (Kras, Hras1, Nras) (dashed line; PPrel;10;46; activation; -->)
23. mmu:18706 mmu:18707 mmu:18708 mmu:18709 mmu:18710 mmu:30955 mmu:320207 mmu:74769 (Pik3r1, Pik3r2, Pik3r3, Pik3cb, Pik3cd, Pik3r5, Pik3ca, Pik3cg) -> Prkcz (dashed line; PPrel;10;52; activation; -->)
24. mmu:18706 mmu:18707 mmu:18708 mmu:18709 mmu:18710 mmu:30955 mmu:320207 mmu:74769 (Pik3r1, Pik3r2, Pik3r3, Pik3cb, Pik3cd, Pik3r5, Pik3ca, Pik3cg) -> mmu:11651 mmu:11652 mmu:23797 (Akt2, Akt3, Akt1) (PPrel;10;45; compound; 62)
25. mmu:18706 mmu:18707 mmu:18708 mmu:18709 mmu:18710 mmu:30955 mmu:320207 mmu:74769 (Pik3r1, Pik3r2, Pik3r3, Pik3cb, Pik3cd, Pik3r5, Pik3ca, Pik3cg) -> Prex1 (PPrel;10;57; compound; 62)
26. mmu:18706 mmu:18707 mmu:18708 mmu:18709 mmu:18710 mmu:30955 mmu:320207 mmu:74769 (Pik3r1, Pik3r2, Pik3r3, Pik3cb, Pik3cd, Pik3r5, Pik3ca, Pik3cg) -> Itk (dashed line; PPrel;10;28; activation; -->)
27. mmu:18706 mmu:18707 mmu:18708 mmu:18709 mmu:18710 mmu:30955 mmu:320207 mmu:74769 (Pik3r1, Pik3r2, Pik3r3, Pik3cb, Pik3cd, Pik3r5, Pik3ca, Pik3cg) -> Ptk2 (dashed line; PPrel;10;6; activation; -->)
28. Prkcz -> mmu:26413 mmu:26417 (Mapk1, Mapk3) (dashed line; PPrel;52;44; activation; -->)
29. mmu:11651 mmu:11652 mmu:23797 (Akt2, Akt3, Akt1) -| Foxo3 (PPrel;45;59; inhibition; --|)
30. mmu:11651 mmu:11652 mmu:23797 (Akt2, Akt3, Akt1) -> mmu:12675 mmu:16150 mmu:16151 (Chuk, Ikbkb, Ikbkg) (PPrel;45;54; phosphorylation; +p)
31. mmu:11651 mmu:11652 mmu:23797 (Akt2, Akt3, Akt1) -| mmu:56637 mmu:606496 (Gsk3b, Gsk3a) (PPrel;45;60; inhibition; --|)
32. Foxo3 drives transcription or translation of Cytokine production Cellular growth and differentiation Cell survival Migration Apoptosis
33. mmu:12675 mmu:16150 mmu:16151 (Chuk, Ikbkb, Ikbkg) -> mmu:18035 mmu:18036 (Nfkbia, Nfkbib) (PPrel;54;55; phosphorylation; +p)
34. mmu:18035 mmu:18036 (Nfkbia, Nfkbib) is linked to mmu:18033 mmu:19697 (Nfkb1, Rela) (PPrel;55;53; dissociation; -+-)
35. mmu:18035 mmu:18036 (Nfkbia, Nfkbib) stimulates [Ubiquitin mediated proteolysis] (dashed line)
36. mmu:18033 mmu:19697 (Nfkb1, Rela) drives transcription or translation of Cytokine production Cellular growth and differentiation Cell survival Migration Apoptosis
37. Prex1 -> mmu:19353 mmu:19354 (Rac2, Rac1) (dashed line; PPrel;57;51; activation; -->)
38. mmu:19353 mmu:19354 (Rac2, Rac1) stimulates [Regulation of actin cytoskeleton] (dashed line)
39. mmu:19353 mmu:19354 (Rac2, Rac1) -> Pak1 (dashed line; PPrel;51;42; activation; -->)
40. Pak1 stimulates [Regulation of actin cytoskeleton]
41. Itk -> mmu:22324 mmu:22325 mmu:57257 (Vav2, Vav1, Vav3) (dashed line; PPrel;28;27; activation; -->)
42. mmu:22324 mmu:22325 mmu:57257 (Vav2, Vav1, Vav3) -> mmu:19353 mmu:19354 (Rac2, Rac1) (dashed line; PPrel;27;51; activation; -->)
43. mmu:22324 mmu:22325 mmu:57257 (Vav2, Vav1, Vav3) -> Cdc42 (dashed line; PPrel;27;29; activation; -->)
44. mmu:22324 mmu:22325 mmu:57257 (Vav2, Vav1, Vav3) -> mmu:11848 mmu:433749 (Gm12844, Rhoa) (dashed line; PPrel;27;9; activation; -->)
45. Cdc42 -> Pak1 (dashed line; PPrel;29;42; activation; -->)
46. Cdc42 -> mmu:22376 mmu:73178 (Wasl, Was) (dashed line; PPrel;29;33; activation; -->)
47. mmu:22376 mmu:73178 (Wasl, Was) stimulates [Regulation of actin cytoskeleton] (dashed line)
48. mmu:11848 mmu:433749 (Gm12844, Rhoa) -> mmu:19877 mmu:19878 (Rock1, Rock2) (dashed line; PPrel;9;25; activation; -->)
49. mmu:19877 mmu:19878 (Rock1, Rock2) stimulates [Regulation of actin cytoskeleton] (dashed line)
50. Ptk2 -> Pxn (dashed line; PPrel;6;8; activation; -->)
51. Ptk2 is linked to Bcar1 (PPrel;6;20; binding/association; ---)
52. Bcar1 is linked to mmu:12928 mmu:12929 (Crkl, Crk) (PPrel;20;22; binding/association; ---)
53. mmu:12928 mmu:12929 (Crkl, Crk) stimulates [Regulation of actin cytoskeleton] (dashed line)
54. Ptk2b is linked to Pxn (PPrel;41;8; binding/association; ---)
55. Ptk2b is linked to mmu:12928 mmu:12929 (Crkl, Crk) (PPrel;41;22; binding/association; ---)
56. mmu:100042311 mmu:100043318 mmu:100043507 mmu:100503710 mmu:14688 mmu:14693 mmu:14695 mmu:14696 mmu:14697 mmu:14699 mmu:14700 mmu:14701 mmu:14702 mmu:14704 mmu:14706 mmu:14707 mmu:14708 mmu:14709 mmu:14710 mmu:436049 mmu:64337 mmu:66066 (Gngt2, Gng4, Gng10, Gm5741 (Gng14), Gnb5, Gng5, Gnb3, Gng11, Gng2, Gng7, Gnb1, Gm4356 (Gng5c), Gng12, guanine nucleotide-binding protein G(I)/G(S)/G(O) subunit gamma-12-like (Gng14), Gng8, Gm15776 (Gng5-ps), Gngt1, Gnb4, Gm3785, Gng13, Gnb2, Gng3) -> mmu:18706 mmu:18707 mmu:18708 mmu:18709 mmu:18710 mmu:30955 mmu:320207 mmu:74769 (Pik3r1, Pik3r2, Pik3r3, Pik3cb, Pik3cd, Pik3r5, Pik3ca, Pik3cg) (dashed line; PPrel;18;10; activation; -->)
57. mmu:100042311 mmu:100043318 mmu:100043507 mmu:100503710 mmu:14688 mmu:14693 mmu:14695 mmu:14696 mmu:14697 mmu:14699 mmu:14700 mmu:14701 mmu:14702 mmu:14704 mmu:14706 mmu:14707 mmu:14708 mmu:14709 mmu:14710 mmu:436049 mmu:64337 mmu:66066 (Gngt2, Gng4, Gng10, Gm5741 (Gng14), Gnb5, Gng5, Gnb3, Gng11, Gng2, Gng7, Gnb1, Gm4356 (Gng5c), Gng12, guanine nucleotide-binding protein G(I)/G(S)/G(O) subunit gamma-12-like (Gng14), Gng8, Gm15776 (Gng5-ps), Gngt1, Gnb4, Gm3785, Gng13, Gnb2, Gng3) -> Prex1 (dashed line; PPrel;18;57; activation; -->)
58. mmu:100042311 mmu:100043318 mmu:100043507 mmu:100503710 mmu:14688 mmu:14693 mmu:14695 mmu:14696 mmu:14697 mmu:14699 mmu:14700 mmu:14701 mmu:14702 mmu:14704 mmu:14706 mmu:14707 mmu:14708 mmu:14709 mmu:14710 mmu:436049 mmu:64337 mmu:66066 (Gngt2, Gng4, Gng10, Gm5741 (Gng14), Gnb5, Gng5, Gnb3, Gng11, Gng2, Gng7, Gnb1, Gm4356 (Gng5c), Gng12, guanine nucleotide-binding protein G(I)/G(S)/G(O) subunit gamma-12-like (Gng14), Gng8, Gm15776 (Gng5-ps), Gngt1, Gnb4, Gm3785, Gng13, Gnb2, Gng3) -> mmu:18795 mmu:18796 mmu:18797 mmu:18798 (Plcb4, Plcb3, Plcb2, Plcb1) (dashed line; PPrel;18;11; activation; -->)
59. mmu:18795 mmu:18796 mmu:18797 mmu:18798 (Plcb4, Plcb3, Plcb2, Plcb1) -> D-myo-Inositol 1,4,5-trisphosphate (dashed line; PCrel;11;13; activation; -->)
60. mmu:18795 mmu:18796 mmu:18797 mmu:18798 (Plcb4, Plcb3, Plcb2, Plcb1) -> mmu:18751 mmu:18753 (Prkcb, Prkcd) (PPrel;11;34; compound; 12)
61. mmu:18795 mmu:18796 mmu:18797 mmu:18798 (Plcb4, Plcb3, Plcb2, Plcb1) -> Diacylglycerol (PPrel;11;34; compound; 12)
62. D-myo-Inositol 1,4,5-trisphosphate -> Calcium (dashed line; PCrel;11;13; activation; -->)
63. Calcium -> Rasgrp2 (dashed line; PCrel;14;31; activation; -->)
64. Calcium -> mmu:18751 mmu:18753 (Prkcb, Prkcd) (dashed line; PCrel;14;34; activation; -->)
65. Rasgrp2 -> mmu:109905 mmu:215449 (Rap1a, Rap1b) (dashed line; PPrel;31;32; activation; -->)
66. mmu:109905 mmu:215449 (Rap1a, Rap1b) -> Cdc42 (dashed line; PPrel;32;29; activation; -->)
67. mmu:18751 mmu:18753 (Prkcb, Prkcd) -> Degradation Chemotaxis NO induction (dashed line; PPrel;34;38; activation; -->)
68. mmu:18751 mmu:18753 (Prkcb, Prkcd) -> Ncf1 (dashed line; PPrel;34;38; activation; -->)
69. Ncf1 -> ROS production (dashed line; PPrel;34;38; activation; -->)
70. Diacylglycerol -> Rasgrp2 (dashed line; PCrel;12;31; activation; -->)
71. Diacylglycerol -> mmu:18751 mmu:18753 (Prkcb, Prkcd) (PPrel;11;34; compound; 12)
72. mmu:110355 mmu:14772 mmu:14773 mmu:24013 mmu:26385 (Adrbk1 (Grk2), Grk6, Grk4, Grk1, Grk5) -> mmu:12145 mmu:12458 mmu:12765 mmu:12766 mmu:12767 mmu:12768 mmu:12769 mmu:12770 mmu:12771 mmu:12772 mmu:12773 mmu:12774 mmu:12775 mmu:12776 mmu:12777 mmu:13051 mmu:227288 mmu:23832 mmu:80901 (Cx3cr1, Ccr8, Ccr1l1, Ccr3, Xcr1, Ccr10, Ccr7, Ccr1, Cxcr6, Ccr4, Cxcr4, Cxcr3, Ccr5, Ccr2, Ccr6, Ccr9, Cxcr1, Cxcr5, Cxcr2) (PPrel;23;1; phosphorylation; +p)
73. mmu:109689 mmu:216869 (Arrb2, Arrb1) is linked to mmu:12145 mmu:12458 mmu:12765 mmu:12766 mmu:12767 mmu:12768 mmu:12769 mmu:12770 mmu:12771 mmu:12772 mmu:12773 mmu:12774 mmu:12775 mmu:12776 mmu:12777 mmu:13051 mmu:227288 mmu:23832 mmu:80901 (Cx3cr1, Ccr8, Ccr1l1, Ccr3, Xcr1, Ccr10, Ccr7, Ccr1, Cxcr6, Ccr4, Cxcr4, Cxcr3, Ccr5, Ccr2, Ccr6, Ccr9, Cxcr1, Cxcr5, Cxcr2) (PPrel;24;1; binding/association; ---)
74. mmu:109689 mmu:216869 (Arrb2, Arrb1) -> Receptor internalization (dashed line; PPrel;34;38; activation; -->)
75. mmu:21844 mmu:24001 (Tiam1, Tiam2) -> mmu:19353 mmu:19354 (Rac2, Rac1) (dashed line; PPrel;37;51; activation; -->)

Also drawn, without a connecting line: 3',5'-Cyclic AMP; Phosphatidylinositol-3,4,5-trisphosphate; Dock2; Elmo1; Pard3; Prkcz

Members (184): Cx3cr1, Arrb2, Cxcl16, Gngt2, Ccl27al, Crkl, Gng4, Ccl22, Pik3r1, Vav2, Foxo3, Prkaca, Adcy2, Ccl17, Gsk3b, Gm11787, Ppbp, Crk, Gng10, Prkcb, Gnai2, Rac2, Rac1, Jak2, Cdc42, Raf1, Gng14, Prex1, Ccl4, Gnb5, Pik3r2, Gng5, Ccr8, Ccl7, Nfkb1, Chuk, Cxcl11, Ptk2, Csk, Tiam1, Gnb3, Pik3r3, Plcb4, Dock2, Braf, Ccr1l1, Ccl9, Cx3cl1, Lyn, Prkacb, Adcy5, Ccr3, Xcr1, Pxn, Shc1, Ccr10, Gng11, Pf4, Gm12844, Jak3, Pak1, Wasl, Cxcl5, Bcar1, Gng2, Rasgrp2, Stat1, Shc3, Pik3cb, Ccl1, Pik3cd, Ccr7, Gsk3a, Ccr1, Grk2, Vav1, Stat2, Ccl11, Grk6, Plcb3, Cxcl9, Shc2, Pik3r5, Cxcr6, Cxcl14, Ccl8, Ccl12, Gnai3, Stat5b, Ccr4, Shc4, Gng7, Cxcr4, Gnb1, Mapk1, Prkcz, Gng5c, Itk, Grb2, Pik3ca, Rock1, Prkx, Rock2, Ccl21d, Rela, Sos1, Cxcr3, Gng12, Gng8, Adcy7, Rap1a, Kras, Xcl1, Sos2, Plcb2, Akt2, Ccr5, Ccr2, Gng5-ps, Cxcl12, Cxcl1, Ncf1, Gngt1, Cxcl10, Ccl24, Grk4, Ccr6, Ccl3, Akt3, Ccr9, Plcb1, Ikbkb, Ccl6, Hras, Ccl28, Pard3, Tiam2, Ccl2, Akt1, Cxcr1, Cxcl15, Vav3, Nras, Fgr, Ptk2b, Gnb4, Was, Ccl19, Ccl25, Mapk3, Adcy3, Grk1, Adcy4, Adcy8, Ccl27a, Gm3785, Gng13, Rhoa, Elmo1, Hck, Cxcl13, Gnai1, Nfkbia, Stat3, Cxcr5, Ccl26, Adcy9, Map2k1, Prkcd, Gnb2, Ccl5, Nfkbib, Grk5, Rap1b, Arrb1, Ccl21a, Cxcl2, Ikbkg, Adcy1, Ccl20, Gng3, Cxcr2, Adcy6, Pik3cg

Compounds: Calcium, Phosphatidylinositol-3,4,5-trisphosphate, D-myo-Inositol 1,4,5-trisphosphate, 3',5'-Cyclic AMP, Diacylglycerol

Linked pathways: Leukocyte transendothelial migration; Ubiquitin mediated proteolysis; Regulation of actin cytoskeleton; MAPK signaling pathway; Cytokine-cytokine receptor interaction; Jak-STAT signaling pathway
Diagram labels: Migration Chemotaxis Cellular shape changes Metestasis Degranulation ROS production
Notes on components:
- Cx3cr1: Original kegg element: gene;1;mmu:12145 mmu:12458 mmu:12765 mmu:12766 mmu:12767 mmu:12768 mmu:12769 mmu:12770 mmu:12771 mmu:12772 mmu:12773 mmu:12774 mmu:12775 mmu:12776 mmu:12777 mmu:13051 mmu:227288 mmu:23832 mmu:80901
- [Leukocyte transendothelial migration]: Original kegg element: map;15;path:mmu04670
- Arrb2: Original kegg element: gene;24;mmu:109689 mmu:216869
- Cxcl16: Original kegg element: gene;2;mmu:100039053 mmu:100039863 mmu:100504977 mmu:14825 mmu:15945 mmu:16963 mmu:17329 mmu:18829 mmu:20290 mmu:20292 mmu:20293 mmu:20295 mmu:20296 mmu:20297 mmu:20299 mmu:20300 mmu:20301 mmu:20302 mmu:20303 mmu:20304 mmu:20305 mmu:20306 mmu:20307 mmu:20308 mmu:20309 mmu:20310 mmu:20311 mmu:20312 mmu:20315 mmu:24047 mmu:541307 mmu:55985 mmu:56066 mmu:56221 mmu:56744 mmu:56838 mmu:57266 mmu:57349 mmu:65956 mmu:66102
- Gngt2: Original kegg element: gene;18;mmu:100042311 mmu:100043318 mmu:100043507 mmu:100503710 mmu:14688 mmu:14693 mmu:14695 mmu:14696 mmu:14697 mmu:14699 mmu:14700 mmu:14701 mmu:14702 mmu:14704 mmu:14706 mmu:14707 mmu:14708 mmu:14709 mmu:14710 mmu:436049 mmu:64337 mmu:66066
- Gm13306 (Ccl27al): Original kegg element: gene;2;mmu:100039053 mmu:100039863 mmu:100504977 mmu:14825 mmu:15945 mmu:16963 mmu:17329 mmu:18829 mmu:20290 mmu:20292 mmu:20293 mmu:20295 mmu:20296 mmu:20297 mmu:20299 mmu:20300 mmu:20301 mmu:20302 mmu:20303 mmu:20304 mmu:20305 mmu:20306 mmu:20307 mmu:20308 mmu:20309 mmu:20310 mmu:20311 mmu:20312 mmu:20315 mmu:24047 mmu:541307 mmu:55985 mmu:56066 mmu:56221 mmu:56744 mmu:56838 mmu:57266 mmu:57349 mmu:65956 mmu:66102
- Crkl: Original kegg element: gene;22;mmu:12928 mmu:12929
- Gng4: Original kegg element: gene;18;mmu:100042311 mmu:100043318 mmu:100043507 mmu:100503710 mmu:14688 mmu:14693 mmu:14695 mmu:14696 mmu:14697 mmu:14699 mmu:14700 mmu:14701 mmu:14702 mmu:14704 mmu:14706 mmu:14707 mmu:14708 mmu:14709 mmu:14710 mmu:436049 mmu:64337 mmu:66066
- Ccl22: Original kegg element: gene;2;mmu:100039053 mmu:100039863 mmu:100504977 mmu:14825 mmu:15945 mmu:16963 mmu:17329 mmu:18829 mmu:20290 mmu:20292 mmu:20293 mmu:20295 mmu:20296 mmu:20297 mmu:20299 mmu:20300 mmu:20301 mmu:20302 mmu:20303 mmu:20304 mmu:20305 mmu:20306 mmu:20307 mmu:20308 mmu:20309 mmu:20310 mmu:20311 mmu:20312 mmu:20315 mmu:24047 mmu:541307 mmu:55985 mmu:56066 mmu:56221 mmu:56744 mmu:56838 mmu:57266 mmu:57349 mmu:65956 mmu:66102
- Pik3r1: Original kegg element: gene;10;mmu:18706 mmu:18707 mmu:18708 mmu:18709 mmu:18710 mmu:30955 mmu:320207 mmu:74769
- Vav2: Original kegg element: gene;27;mmu:22324 mmu:22325 mmu:57257
- Foxo3: Original kegg element: gene;59;mmu:56484
- Prkaca: Original kegg element: gene;40;mmu:18747 mmu:18749 mmu:19108
- Adcy2: Original kegg element: gene;30;mmu:104110 mmu:104111 mmu:11512 mmu:11513 mmu:11514 mmu:11515 mmu:210044 mmu:224129 mmu:432530
- Ccl17: Original kegg element: gene;2;mmu:100039053 mmu:100039863 mmu:100504977 mmu:14825 mmu:15945 mmu:16963 mmu:17329 mmu:18829 mmu:20290 mmu:20292 mmu:20293 mmu:20295 mmu:20296 mmu:20297 mmu:20299 mmu:20300 mmu:20301 mmu:20302 mmu:20303 mmu:20304 mmu:20305 mmu:20306 mmu:20307 mmu:20308 mmu:20309 mmu:20310 mmu:20311 mmu:20312 mmu:20315 mmu:24047 mmu:541307 mmu:55985 mmu:56066 mmu:56221 mmu:56744 mmu:56838 mmu:57266 mmu:57349 mmu:65956 mmu:66102
- Gsk3b: Original kegg element: gene;60;mmu:56637 mmu:606496
- Gm11787: Original kegg element: gene;7;mmu:12988 mmu:14191 mmu:15162 mmu:17096 mmu:666513
- Ppbp: Original kegg element: gene;2;mmu:100039053 mmu:100039863 mmu:100504977 mmu:14825 mmu:15945 mmu:16963 mmu:17329 mmu:18829 mmu:20290 mmu:20292 mmu:20293 mmu:20295 mmu:20296 mmu:20297 mmu:20299 mmu:20300 mmu:20301 mmu:20302 mmu:20303 mmu:20304 mmu:20305 mmu:20306 mmu:20307 mmu:20308 mmu:20309 mmu:20310 mmu:20311 mmu:20312 mmu:20315 mmu:24047 mmu:541307 mmu:55985 mmu:56066 mmu:56221 mmu:56744 mmu:56838 mmu:57266 mmu:57349 mmu:65956 mmu:66102
- Crk: Original kegg element: gene;22;mmu:12928 mmu:12929
- Gng10: Original kegg element: gene;18;mmu:100042311 mmu:100043318 mmu:100043507 mmu:100503710 mmu:14688 mmu:14693 mmu:14695 mmu:14696 mmu:14697 mmu:14699 mmu:14700 mmu:14701 mmu:14702 mmu:14704 mmu:14706 mmu:14707 mmu:14708 mmu:14709 mmu:14710 mmu:436049 mmu:64337 mmu:66066
- Prkcb: Original kegg element: gene;34;mmu:18751 mmu:18753
- Gnai2: Original kegg element: gene;17;mmu:14677 mmu:14678 mmu:14679
- Rac2: Original kegg element: gene;51;mmu:19353 mmu:19354
- [Ubiquitin mediated proteolysis]: Original kegg element: map;49;path:mmu04120
- Rac1: Original kegg element: gene;51;mmu:19353 mmu:19354
- Jak2: Original kegg element: gene;3;mmu:16452 mmu:16453
- Cdc42: Original kegg element: gene;29;mmu:12540
- Raf1: Original kegg element: gene;48;mmu:109880 mmu:110157
- Gm5741 (Gng14): Original kegg element: gene;18;mmu:100042311 mmu:100043318 mmu:100043507 mmu:100503710 mmu:14688 mmu:14693 mmu:14695 mmu:14696 mmu:14697 mmu:14699 mmu:14700 mmu:14701 mmu:14702 mmu:14704 mmu:14706 mmu:14707 mmu:14708 mmu:14709 mmu:14710 mmu:436049 mmu:64337 mmu:66066
- Prex1: Original kegg element: gene;57;mmu:277360
- Ccl4: Original kegg element: gene;2;mmu:100039053 mmu:100039863 mmu:100504977 mmu:14825 mmu:15945 mmu:16963 mmu:17329 mmu:18829 mmu:20290 mmu:20292 mmu:20293 mmu:20295 mmu:20296 mmu:20297 mmu:20299 mmu:20300 mmu:20301 mmu:20302 mmu:20303 mmu:20304 mmu:20305 mmu:20306 mmu:20307 mmu:20308 mmu:20309 mmu:20310 mmu:20311 mmu:20312 mmu:20315 mmu:24047 mmu:541307 mmu:55985 mmu:56066 mmu:56221 mmu:56744 mmu:56838 mmu:57266 mmu:57349 mmu:65956 mmu:66102
- Gnb5: Original kegg element: gene;18;mmu:100042311 mmu:100043318 mmu:100043507 mmu:100503710 mmu:14688 mmu:14693 mmu:14695 mmu:14696 mmu:14697 mmu:14699 mmu:14700 mmu:14701 mmu:14702 mmu:14704 mmu:14706 mmu:14707 mmu:14708 mmu:14709 mmu:14710 mmu:436049 mmu:64337 mmu:66066
- Pik3r2: Original kegg element: gene;10;mmu:18706 mmu:18707 mmu:18708 mmu:18709 mmu:18710 mmu:30955 mmu:320207 mmu:74769
- Gng5: Original kegg element: gene;18;mmu:100042311 mmu:100043318 mmu:100043507 mmu:100503710 mmu:14688 mmu:14693 mmu:14695 mmu:14696 mmu:14697 mmu:14699 mmu:14700 mmu:14701 mmu:14702 mmu:14704 mmu:14706 mmu:14707 mmu:14708 mmu:14709 mmu:14710 mmu:436049 mmu:64337 mmu:66066
- Ccr8: Original kegg element: gene;1;mmu:12145 mmu:12458 mmu:12765 mmu:12766 mmu:12767 mmu:12768 mmu:12769 mmu:12770 mmu:12771 mmu:12772 mmu:12773 mmu:12774 mmu:12775 mmu:12776 mmu:12777 mmu:13051 mmu:227288 mmu:23832 mmu:80901
- Ccl7: Original kegg element: gene;2;mmu:100039053 mmu:100039863 mmu:100504977 mmu:14825 mmu:15945 mmu:16963 mmu:17329 mmu:18829 mmu:20290 mmu:20292 mmu:20293 mmu:20295 mmu:20296 mmu:20297 mmu:20299 mmu:20300 mmu:20301 mmu:20302 mmu:20303 mmu:20304 mmu:20305 mmu:20306 mmu:20307 mmu:20308 mmu:20309 mmu:20310 mmu:20311 mmu:20312 mmu:20315 mmu:24047 mmu:541307 mmu:55985 mmu:56066 mmu:56221 mmu:56744 mmu:56838 mmu:57266 mmu:57349 mmu:65956 mmu:66102
- Nfkb1: Original kegg element: gene;53;mmu:18033 mmu:19697
- Chuk: Original kegg element: gene;54;mmu:12675 mmu:16150 mmu:16151
- Cxcl11: Original kegg element: gene;2;mmu:100039053 mmu:100039863 mmu:100504977 mmu:14825 mmu:15945 mmu:16963 mmu:17329 mmu:18829 mmu:20290 mmu:20292 mmu:20293 mmu:20295 mmu:20296 mmu:20297 mmu:20299 mmu:20300 mmu:20301 mmu:20302 mmu:20303 mmu:20304 mmu:20305 mmu:20306 mmu:20307 mmu:20308 mmu:20309 mmu:20310 mmu:20311 mmu:20312 mmu:20315 mmu:24047 mmu:541307 mmu:55985 mmu:56066 mmu:56221 mmu:56744 mmu:56838 mmu:57266 mmu:57349 mmu:65956 mmu:66102
- Ptk2: Original kegg element: gene;6;mmu:14083
- Csk: Original kegg element: gene;7;mmu:12988 mmu:14191 mmu:15162 mmu:17096 mmu:666513
- Tiam1: Original kegg element: gene;37;mmu:21844 mmu:24001
- Gnb3: Original kegg element: gene;18;mmu:100042311 mmu:100043318 mmu:100043507 mmu:100503710 mmu:14688 mmu:14693 mmu:14695 mmu:14696 mmu:14697 mmu:14699 mmu:14700 mmu:14701 mmu:14702 mmu:14704 mmu:14706 mmu:14707 mmu:14708 mmu:14709 mmu:14710 mmu:436049 mmu:64337 mmu:66066
- Pik3r3: Original kegg element: gene;10;mmu:18706 mmu:18707 mmu:18708 mmu:18709 mmu:18710 mmu:30955 mmu:320207 mmu:74769
- [Regulation of actin cytoskeleton]: Original kegg element: map;4;path:mmu04810
- Plcb4: Original kegg element: gene;11;mmu:18795 mmu:18796 mmu:18797 mmu:18798
- Dock2: Original kegg element: gene;50;mmu:94176
- Braf: Original kegg element: gene;48;mmu:109880 mmu:110157
- Ccr1l1: Original kegg element: gene;1;mmu:12145 mmu:12458 mmu:12765 mmu:12766 mmu:12767 mmu:12768 mmu:12769 mmu:12770 mmu:12771 mmu:12772 mmu:12773 mmu:12774 mmu:12775 mmu:12776 mmu:12777 mmu:13051 mmu:227288 mmu:23832 mmu:80901
- Ccl9: Original kegg element: gene;2;mmu:100039053 mmu:100039863 mmu:100504977 mmu:14825 mmu:15945 mmu:16963 mmu:17329 mmu:18829 mmu:20290 mmu:20292 mmu:20293 mmu:20295 mmu:20296 mmu:20297 mmu:20299 mmu:20300 mmu:20301 mmu:20302 mmu:20303 mmu:20304 mmu:20305 mmu:20306 mmu:20307 mmu:20308 mmu:20309 mmu:20310 mmu:20311 mmu:20312 mmu:20315 mmu:24047 mmu:541307 mmu:55985 mmu:56066 mmu:56221 mmu:56744 mmu:56838 mmu:57266 mmu:57349 mmu:65956 mmu:66102
- Cx3cl1: Original kegg element: gene;2;mmu:100039053 mmu:100039863 mmu:100504977 mmu:14825 mmu:15945 mmu:16963 mmu:17329 mmu:18829 mmu:20290 mmu:20292 mmu:20293 mmu:20295 mmu:20296 mmu:20297 mmu:20299 mmu:20300 mmu:20301 mmu:20302 mmu:20303 mmu:20304 mmu:20305 mmu:20306 mmu:20307 mmu:20308 mmu:20309 mmu:20310 mmu:20311 mmu:20312 mmu:20315 mmu:24047 mmu:541307 mmu:55985 mmu:56066 mmu:56221 mmu:56744 mmu:56838 mmu:57266 mmu:57349 mmu:65956 mmu:66102
- Lyn: Original kegg element: gene;7;mmu:12988 mmu:14191 mmu:15162 mmu:17096 mmu:666513
- Prkacb: Original kegg element: gene;40;mmu:18747 mmu:18749 mmu:19108
- Adcy5: Original kegg element: gene;30;mmu:104110 mmu:104111 mmu:11512 mmu:11513 mmu:11514 mmu:11515 mmu:210044 mmu:224129 mmu:432530
- Ccr3: Original kegg element: gene;1;mmu:12145 mmu:12458 mmu:12765 mmu:12766 mmu:12767 mmu:12768 mmu:12769 mmu:12770 mmu:12771 mmu:12772 mmu:12773 mmu:12774 mmu:12775 mmu:12776 mmu:12777 mmu:13051 mmu:227288 mmu:23832 mmu:80901
- Xcr1: Original kegg element: gene;1;mmu:12145 mmu:12458 mmu:12765 mmu:12766 mmu:12767 mmu:12768 mmu:12769 mmu:12770 mmu:12771 mmu:12772 mmu:12773 mmu:12774 mmu:12775 mmu:12776 mmu:12777 mmu:13051 mmu:227288 mmu:23832 mmu:80901
- Pxn: Original kegg element: gene;8;mmu:19303
- Shc1: Original kegg element: gene;16;mmu:20416 mmu:20418 mmu:216148 mmu:271849
- Ccr10: Original kegg element: gene;1;mmu:12145 mmu:12458 mmu:12765 mmu:12766 mmu:12767 mmu:12768 mmu:12769 mmu:12770 mmu:12771 mmu:12772 mmu:12773 mmu:12774 mmu:12775 mmu:12776 mmu:12777 mmu:13051 mmu:227288 mmu:23832 mmu:80901
- Gng11: Original kegg element: gene;18;mmu:100042311 mmu:100043318 mmu:100043507 mmu:100503710 mmu:14688 mmu:14693 mmu:14695 mmu:14696 mmu:14697 mmu:14699 mmu:14700 mmu:14701 mmu:14702 mmu:14704 mmu:14706 mmu:14707 mmu:14708 mmu:14709 mmu:14710 mmu:436049 mmu:64337 mmu:66066
- Pf4: Original kegg element: gene;2;mmu:100039053 mmu:100039863 mmu:100504977 mmu:14825 mmu:15945 mmu:16963 mmu:17329 mmu:18829 mmu:20290 mmu:20292 mmu:20293 mmu:20295 mmu:20296 mmu:20297 mmu:20299 mmu:20300 mmu:20301 mmu:20302 mmu:20303 mmu:20304 mmu:20305 mmu:20306 mmu:20307 mmu:20308 mmu:20309 mmu:20310 mmu:20311 mmu:20312 mmu:20315 mmu:24047 mmu:541307 mmu:55985 mmu:56066 mmu:56221 mmu:56744 mmu:56838 mmu:57266 mmu:57349 mmu:65956 mmu:66102